Organism: Homo sapiens
Category: Metabolite Pathway / Drug Action

Description
Chlorthalidone (also known as chlorthalidone or phthalamudine) is an organic compound that used for diuretic. It can inhibit the solute carrier family 12 member 3 (also known as sodium-chloride symporter) in the nephron to prevent water reabsorption. Solute carrier family 12 member 3 is also used for sodium reabsorption that count for 5% of total amount. Solute carrier family 12 member 3 transports chloride and sodium from lumen to epithelial cell, and sodium/potassium ATPases facilitate the export of sodium to basolateral interstitium to provide sodium gradient that will increase the osmolarity in interstitium, which lead to establishment of osmotic gradient for water reabsorption.

Steps
1. Transport: L-Cysteine [Extracellular Space] => L-Cysteine [Cytosol]; transporter: Neutral and basic amino acid transport protein rBAT/B(0,+)-type amino acid transporter 1 (SLC3A1, SLC7A9)
2. Transport: Organic Anion [Cytosol] => Organic Anion [Extracellular Space]; transporter: Solute carrier family 22 member 6 (SLC22A6)
3. Transport: Chloride ion [Cytosol] + Potassium [Cytosol] => Chloride ion [Extracellular Space] + Potassium [Extracellular Space]; transporter: Solute carrier family 12 member 6 (SLC12A6)
4. Transport: Sodium [Extracellular Space] + 2 Chloride ion [Extracellular Space] + Potassium [Extracellular Space] => 2 Chloride ion [Cytosol] + Potassium [Cytosol] + Sodium [Cytosol]; transporter: Solute carrier family 12 member 1 (SLC12A1)
5. Transport: Sodium [Extracellular Space] + Chloride ion [Extracellular Space] => Chloride ion [Cytosol] + Sodium [Cytosol]; transporter: Solute carrier family 12 member 3 (SLC12A3)
6. Transport: Chloride ion [Cytosol] => Chloride ion [Extracellular Space]; transporter: Chloride channel protein ClC-Ka (CLCNKA)
7. Transport: Imino acids [Extracellular Space] + Sodium [Extracellular Space] + Chloride ion [Extracellular Space] => Imino acids [Cytosol] + Chloride ion [Cytosol] + Sodium [Cytosol]; transporter: Sodium- and chloride-dependent transporter XTRP3 (SLC6A20)
8. Transport: 3 Sodium [Cytosol] + 2 Potassium [Extracellular Space] => 3 Sodium [Extracellular Space] + 2 Potassium [Cytosol]; transporter: Sodium/potassium ATPase (ATP1B2, ATP1A1, ATP1B1, FXYD2, ATP1A4, ATP1A2, ATP1B3, ATP1A3)
9. Transport: Organic Cation [Cytosol] => Organic Cation [Extracellular Space]; transporter: Solute carrier family 22 member 2 (SLC22A2)
10. Transport: Sodium [Extracellular Space] => Sodium [Cytosol]; transporter: Epithelial Sodium Channel (SCNN1G, SCNN1D, SCNN1B, SCNN1A)
11. Transport: Large Neutral Amino Acids [Cytosol] => Large Neutral Amino Acids [Extracellular Space]; transporter: SLC3A2/4F2hc Large neutral amino acids transporter small subunit 1 (SLC7A5, SLC3A2), SLC3A2/4F2hc Large neutral amino acids transporter small subunit 2 (SLC7A8, SLC3A2)
12. Transport: Sodium [Extracellular Space] + L-Amino acid [Extracellular Space] => L-Amino acid [Cytosol] + Sodium [Cytosol]; transporter: Excitatory amino acid transporter 3 (SLC1A1)
13. Transport: L-Amino acid [Cytosol] + Sodium [Cytosol] => Sodium [Extracellular Space] + L-Amino acid [Extracellular Space]; transporter: Sodium-coupled neutral amino acid transporter 4 (SLC38A4)
14. Transport: L-Amino acid [Cytosol] + Sodium [Cytosol] => Sodium [Extracellular Space] + L-Amino acid [Extracellular Space]; transporter: SLC3A2/4F2hc Y+L amino acid transporter 2 (SLC3A2, SLC7A6), SLC3A2/4F2hc Y+L amino acid transporter 1 (SLC7A7, SLC3A2)
15. Transport: Chlorthalidone [Cytosol] => Chlorthalidone [Extracellular Space]; transporter: Solute carrier family 22 member 6 (SLC22A6)
16. Transport: Hydrogen carbonate [Extracellular Space] => Hydrogen carbonate [Cytosol]
17. Transport: Hydrogen carbonate [Cytosol] => Hydrogen carbonate [Extracellular Space]
18. Transport: Urea [Cytosol] => Urea [Extracellular Space]; transporter: Urea transporter 2 (SLC14A2)
19. Transport: Urea [Extracellular Space] => Urea [Cytosol]; transporter: Urea transporter 2 (SLC14A2)

Regulation
Inhibition (-): Chlorthalidone [Extracellular Space]; Chlorthalidone inhibition of Solute carrier family 12 member 3; Solute carrier family 12 member 3 (SLC12A3) [Cell Membrane]

Linked pathways
Chlorthalidone inhibition of Solute carrier family 12 member 3; Transcription/Translation (SMP0000019) via Epithelial Sodium Channel, Sodium/potassium ATPase, Active Mineralocorticoid receptor (Homo sapiens)_Aldosterone

Proteins
Sodium/potassium-transporting ATPase subunit alpha-3 (ATP1A3, P13637); Solute carrier family 22 member 2 (SLC22A2, O15244); ATPase, (Na+)/K+ transporting, beta 4 polypeptide (B7ZKV8); Chloride channel protein ClC-Ka (CLCNKA, P51800); Sodium/potassium-transporting ATPase subunit gamma (FXYD2, P54710); Large neutral amino acids transporter small subunit 2 (SLC7A8, Q9UHI5); Sodium/potassium-transporting ATPase subunit beta-3 (ATP1B3, P54709); Solute carrier family 12 member 6 (SLC12A6, Q9UHW9); Sodium- and chloride-dependent transporter XTRP3 (SLC6A20, Q9NP91); Solute carrier family 22 member 6 (SLC22A6, Q4U2R8); 4F2 cell-surface antigen heavy chain (SLC3A2, P08195); Y+L amino acid transporter 1 (SLC7A7, Q9UM01); Y+L amino acid transporter 2 (SLC7A6, Q92536); Sodium/potassium-transporting ATPase subunit beta-1 (ATP1B1, P05026); Amiloride-sensitive sodium channel subunit delta (SCNN1D, P51172); Solute carrier family 12 member 3 (SLC12A3, P55017); Amiloride-sensitive sodium channel subunit beta (SCNN1B, P51168); Sodium/potassium-transporting ATPase subunit beta-2 (ATP1B2, P14415); Excitatory amino acid transporter 3 (SLC1A1, P43005); Sodium/potassium-transporting ATPase subunit alpha-4 (ATP1A4, Q13733); Urea transporter 2 (SLC14A2, Q15849); Sodium/potassium-transporting ATPase subunit alpha-1 (ATP1A1, P05023); Sodium-coupled neutral amino acid transporter 4 (SLC38A4, Q969I6); Amiloride-sensitive sodium channel subunit alpha (SCNN1A, P37088); B(0,+)-type amino acid transporter 1 (SLC7A9, P82251); Neutral and basic amino acid transport protein rBAT (SLC3A1, Q07837); Large neutral amino acids transporter small subunit 1 (SLC7A5, Q01650); Mineralocorticoid receptor (NR3C2, P08235); Amiloride-sensitive sodium channel subunit gamma (SCNN1G, P51170); Sodium/potassium-transporting ATPase subunit alpha-2 (ATP1A2, P50993); Solute carrier family 12 member 1 (SLC12A1, Q13621)

Metabolites
Aldosterone; Chloride ion; Chlorthalidone; Hydrogen carbonate; Imino acids; L-Amino acid; L-Cysteine; Large Neutral Amino Acids; Organic Anion; Organic Cation; Potassium; Sodium; Urea

References
PMID 10653443, PMID 1092541, PMID 8812482, PMID 12112667, PMID 8528245, PMID 15644426, PMID 17502342, PMID 15914676, PMID 2430951, PMID 7536695, PMID 14702039, PMID 12953268, PMID 12539047, PMID 15174025

Pathway: Chlorthalidone Action Pathway (SMP0000122, PW000340)